N1a-N1b:*-C6a:C8y-C8y
KEGG reaction class RC01927 (atom-type changes at the reaction centre, the different atoms and the matched atoms)

Substrate-product pairs
  Aminoimidazole ribotide / 5-Carboxyamino-1-(5-phospho-D-ribosyl)imidazole

Reactions
  ATP + Aminoimidazole ribotide + HCO3- <=> ADP + Orthophosphate + 5-Carboxyamino-1-(5-phospho-D-ribosyl)imidazole (R07404)

Pathways
  Purine metabolism (rn00230)
  Metabolic pathways (rn01100)
  Biosynthesis of secondary metabolites (rn01110)

Orthologs
  5-(carboxyamino)imidazole ribonucleotide synthase [EC:6.3.4.18] (K01589)
